A biochemical reaction

[Equation]
ADP-D-glycero-beta-D-manno-heptose <=> ADP-L-glycero-beta-D-manno-heptose

[Compounds]
- ADP-D-glycero-beta-D-manno-heptose (C06397, C17H27N5O16P2)
- ADP-L-glycero-beta-D-manno-heptose (C06398, C17H27N5O16P2)

[Substrate-product pairs]
- ADP-D-glycero-beta-D-manno-heptose / ADP-L-glycero-beta-D-manno-heptose (RC01291)

[Pathways]
- Biosynthesis of various nucleotide sugars (map00541)
- Metabolic pathways (map01100)
- Biosynthesis of nucleotide sugars (map01250)

[Modules]
- ADP-LDmanHep biosynthesis, sedoheptulose-7P => ADP-LDmanHep (M00064)

The reaction described above: ADP-D-glycero-D-manno-heptose 6-epimerase
KEGG reaction R05176

[Enzymes]
- ADP-glyceromanno-heptose 6-epimerase (EC 5.1.3.20)

[Orthologs]
- ADP-L-glycero-D-manno-heptose 6-epimerase (gmhD, rfaD, K03274): E. coli rfaD

[Cross-references]
- RHEA: 17580
